A mathematical model (Rattus norvegicus)

Compartments: cyto (size 1) GO:0005737; extra (size 0.111111) GO:0005576; cyto_mem (size 0.2) GO:0005886

Species
- AC_active_cyto_mem [cyto_mem]: initial 0; UniProt P26769 Adcy2; InterPro IPR001054
- G_GDP_cyto [cyto]: initial 0; CHEBI:17552; InterPro IPR001019; KEGG C00035
- G_protein_cyto [cyto]: initial 2167.2; GO:0005834
- G_a_s_cyto [cyto]: initial 0; UniProt Q8CGK7 Gnal
- GRK_bg_cyto [cyto]: initial 0
- iso_BAR_p_cyto_mem [cyto_mem]: initial 0; UniProt P18090 Adrb1
- PDE4_cyto [cyto]: initial 240.8; UniProt P54748 Pde4a; InterPro IPR003607
- ATP_cyto [cyto]: initial 3.01e+06; CHEBI:15422; KEGG C00002
- AC_PKA_cyto_mem [cyto_mem]: initial 0; UniProt A1L1M0; UniProt P26769 Adcy2; InterPro IPR001054
- R2C2_cyto [cyto]: initial 120.4; GO:0005952
- PP_PDE_cyto [cyto]: initial 120.4; UniProt P54748 Pde4a; InterPro IPR003607
- BAR_cyto_mem [cyto_mem]: initial 94; UniProt P18090 Adrb1
- BAR_G_cyto_mem [cyto_mem]: initial 0; UniProt P18090 Adrb1
- iso_extra [extra]: initial 6020
- iso_BAR_cyto_mem [cyto_mem]: initial 0; UniProt P18090 Adrb1
- MAPK_active_cyto [cyto]: initial 0; UniProt P63086 Mapk1
- MEK_cyto [cyto]: initial 108.36; UniProt Q01986 Map2k1
- MEK_active_cyto [cyto]: initial 0; UniProt Q01986 Map2k1
- B_Raf_active_cyto [cyto]: initial 0; UniProt Q99MC6
- bg_cyto [cyto]: initial 0
- B_Raf_cyto [cyto]: initial 120.4; UniProt Q99MC6
- PKA_cyto [cyto]: initial 0; UniProt A1L1M0
- AC_cyto_mem [cyto_mem]: initial 300; UniProt P26769 Adcy2; InterPro IPR001054
- AMP_cyto [cyto]: initial 3.01e+06; CHEBI:16027; KEGG C00020
- GRK_cyto [cyto]: initial 0.602
- PP2A_cyto [cyto]: initial 60.2; UniProt Q64623 Dusp1
- MAPK_cyto [cyto]: initial 216.72; UniProt P63086 Mapk1
- PTP_cyto [cyto]: initial 120.4; UniProt P49445 Ptpn7
- PTP_PKA_cyto [cyto]: initial 0; UniProt P49445 Ptpn7; UniProt A1L1M0
- c_R2C2_cyto [cyto]: initial 0; GO:0005952
- c2_R2C2_cyto [cyto]: initial 0; GO:0005952
- c3_R2C2_cyto [cyto]: initial 0; GO:0005952
- iso_BAR_G_cyto_mem [cyto_mem]: initial 0; UniProt P18090 Adrb1; GO:0005834
- PDE_high_km_cyto [cyto]: initial 301
- cAMP_cyto [cyto]: initial 0; CHEBI:17489; KEGG C00575
- PTP_PP_cyto [cyto]: initial 60.2; UniProt P49445 Ptpn7
- PDE4_P_cyto [cyto]: initial 0; UniProt P54748 Pde4a; InterPro IPR003607

Reactions
1. activate_Gs: iso_BAR_G_cyto_mem [cyto_mem] <=> iso_BAR_cyto_mem [cyto_mem] + bg_cyto [cyto] + G_a_s_cyto [cyto]
   rate = (Kf_activate_Gs * iso_BAR_G_cyto_mem - Kr_activate_Gs * iso_BAR_cyto_mem * 0.00166113 * bg_cyto * 0.00166113 * G_a_s_cyto) * cyto_mem
   with I = 0 dimensionless ampere metre^-2, Kf_activate_Gs = 0.025 second^-1, Kr_activate_Gs = 0 1000000*dimensionless metre^6 mole^-2 second^-1
   GO:0004930
2. pde4_p: cAMP_cyto [cyto] <=> AMP_cyto [cyto]
   modifier: PDE4_P_cyto [cyto] (raises the rate)
   rate = Vmax_pde4_p_pde4_p * 0.00166113 * cAMP_cyto * 1 / (Km_pde4_p + 0.00166113 * cAMP_cyto) * cyto * 1 * 1 / KMOLE
   with Km_pde4_p = 1.3 0.001*dimensionless metre^-3 mole
   EC 3.1.4.17, GO:0004115
3. PPase_Raf: B_Raf_active_cyto [cyto] <=> B_Raf_cyto [cyto]
   modifier: PP2A_cyto [cyto] (raises the rate)
   rate = Vmax_PPase_Raf * 0.00166113 * B_Raf_active_cyto * 1 / (Km + 0.00166113 * B_Raf_active_cyto) * cyto * 1 * 1 / KMOLE
   with Km = 15.7 0.001*dimensionless metre^-3 mole
   EC 3.1.3.16, GO:0004721
4. iso_binds_BAR: BAR_cyto_mem [cyto_mem] + iso_extra [extra] <=> iso_BAR_cyto_mem [cyto_mem]
   rate = (Kf * BAR_cyto_mem * 0.00166113 * iso_extra + -Kr * iso_BAR_cyto_mem) * cyto_mem
   with I = 0 dimensionless ampere metre^-2, Kf = 1 1000*dimensionless metre^3 mole^-1 second^-1, Kr = 0.2 second^-1
   GO:0031697
5. PDE4: cAMP_cyto [cyto] <=> AMP_cyto [cyto]
   modifier: PDE4_cyto [cyto] (raises the rate)
   rate = Vmax_PDE4_PDE4 * 0.00166113 * cAMP_cyto * 1 / (Km_PDE4 + 0.00166113 * cAMP_cyto) * cyto * 1 * 1 / KMOLE
   with Km_PDE4 = 1.3 0.001*dimensionless metre^-3 mole
   EC 3.1.4.17, GO:0004115
6. bg_binds_GRK: GRK_cyto [cyto] + bg_cyto [cyto] <=> GRK_bg_cyto [cyto]
   rate = (Kf_bg_binds_GRK * 0.00166113 * GRK_cyto * 0.00166113 * bg_cyto + -Kr_bg_binds_GRK * 0.00166113 * GRK_bg_cyto) * cyto * 1 * 1 / KMOLE
   with Kf_bg_binds_GRK = 1 1000*dimensionless metre^3 mole^-1 second^-1, Kr_bg_binds_GRK = 0.25 second^-1
   GO:0005515
7. MEK_activates_MAPK: MAPK_cyto [cyto] <=> MAPK_active_cyto [cyto]
   modifier: MEK_active_cyto [cyto] (raises the rate)
   rate = Vmax_MEK_activates_MAPK * 0.00166113 * MAPK_cyto * 1 / (Km + 0.00166113 * MAPK_cyto) * cyto * 1 * 1 / KMOLE
   with Km = 0.046296 0.001*dimensionless metre^-3 mole
   EC 2.7.12.2, GO:0004709
8. PKA_activates_Raf: B_Raf_cyto [cyto] <=> B_Raf_active_cyto [cyto]
   modifier: PKA_cyto [cyto] (raises the rate)
   rate = Vmax_PKA_activates_Raf * 0.00166113 * B_Raf_cyto * 1 / (Km + 0.00166113 * B_Raf_cyto) * cyto * 1 * 1 / KMOLE
   with Km = 0.5 0.001*dimensionless metre^-3 mole
   EC 2.7.11.11, GO:0004674
9. AC_active: ATP_cyto [cyto] <=> cAMP_cyto [cyto]
   modifier: AC_active_cyto_mem [cyto_mem] (raises the rate)
   rate = Vmax_AC_active_AC_active * 0.00166113 * ATP_cyto * 1 / (Km_AC_active + 0.00166113 * ATP_cyto) * cyto_mem
   with I = 0 dimensionless ampere metre^-2, Km_AC_active = 32 0.001*dimensionless metre^-3 mole
   EC 4.6.1.1, GO:0006171
10. GTPase: G_a_s_cyto [cyto] <=> G_GDP_cyto [cyto]
   rate = (Kf_GTPase * 0.00166113 * G_a_s_cyto + -Kr_GTPase * 0.00166113 * G_GDP_cyto) * cyto * 1 * 1 / KMOLE
   with Kf_GTPase = 0.06667 second^-1, Kr_GTPase = 0 second^-1
   GO:0003924
11. trimer: bg_cyto [cyto] + G_GDP_cyto [cyto] <=> G_protein_cyto [cyto]
   rate = (Kf_trimer * 0.00166113 * bg_cyto * 0.00166113 * G_GDP_cyto + -Kr_trimer * 0.00166113 * G_protein_cyto) * cyto * 1 * 1 / KMOLE
   with Kf_trimer = 6 1000*dimensionless metre^3 mole^-1 second^-1, Kr_trimer = 0 second^-1
   GO:0031684
12. G_binds_iso_BAR: iso_BAR_cyto_mem [cyto_mem] + G_protein_cyto [cyto] <=> iso_BAR_G_cyto_mem [cyto_mem]
   rate = (Kf_G_binds_iso_BAR * iso_BAR_cyto_mem * 0.00166113 * G_protein_cyto + -Kr_G_binds_iso_BAR * iso_BAR_G_cyto_mem) * cyto_mem
   with I = 0 dimensionless ampere metre^-2, Kf_G_binds_iso_BAR = 10 1000*dimensionless metre^3 mole^-1 second^-1, Kr_G_binds_iso_BAR = 0.1 second^-1
   GO:0032795
13. A2: c3_R2C2_cyto [cyto] + cAMP_cyto [cyto] <=> PKA_cyto [cyto]
   rate = (Kf * 0.00166113 * c3_R2C2_cyto * 0.00166113 * cAMP_cyto + -Kr * 0.00166113 * PKA_cyto) * cyto * 1 * 1 / KMOLE
   with Kf = 8.35 1000*dimensionless metre^3 mole^-1 second^-1, Kr = 0.0167 second^-1
   GO:0034199, GO:0030552
14. highKM_PDE: cAMP_cyto [cyto] <=> AMP_cyto [cyto]
   modifier: PDE_high_km_cyto [cyto] (raises the rate)
   rate = Vmax_highKM_PDE * 0.00166113 * cAMP_cyto * 1 / (Km + 0.00166113 * cAMP_cyto) * cyto * 1 * 1 / KMOLE
   with Km = 15 0.001*dimensionless metre^-3 mole
   EC 3.1.4.17, GO:0004115
15. PKA_P_PTP: PTP_cyto [cyto] <=> PTP_PKA_cyto [cyto]
   modifier: PKA_cyto [cyto] (raises the rate)
   rate = Vmax_PKA_P_PTP * 0.00166113 * PTP_cyto * 1 / (Km + 0.00166113 * PTP_cyto) * cyto * 1 * 1 / KMOLE
   with Km = 0.1 0.001*dimensionless metre^-3 mole
   EC 2.7.11.11, GO:0004674
16. AC_activation: G_a_s_cyto [cyto] + AC_cyto_mem [cyto_mem] <=> AC_active_cyto_mem [cyto_mem]
   rate = (Kf_AC_activation * 0.00166113 * G_a_s_cyto * AC_cyto_mem + -Kr_AC_activation * AC_active_cyto_mem) * cyto_mem
   with I = 0 dimensionless ampere metre^-2, Kf_AC_activation = 500 1000*dimensionless metre^3 mole^-1 second^-1, Kr_AC_activation = 1 second^-1
   GO:0007190
17. AC_basal: ATP_cyto [cyto] <=> cAMP_cyto [cyto]
   modifier: AC_cyto_mem [cyto_mem] (raises the rate)
   rate = Vmax_AC_basal_AC_basal * 0.00166113 * ATP_cyto * 1 / (Km_AC_basal + 0.00166113 * ATP_cyto) * cyto_mem
   with I = 0 dimensionless ampere metre^-2, Km_AC_basal = 1030 0.001*dimensionless metre^-3 mole
   GO:0007190
18. B1: R2C2_cyto [cyto] + cAMP_cyto [cyto] <=> c_R2C2_cyto [cyto]
   rate = (Kf * 0.00166113 * R2C2_cyto * 0.00166113 * cAMP_cyto + -Kr * 0.00166113 * c_R2C2_cyto) * cyto * 1 * 1 / KMOLE
   with Kf = 0.0059 1000*dimensionless metre^3 mole^-1 second^-1, Kr = 0.00028 second^-1
   GO:0034199, GO:0030552
19. GRK: iso_BAR_cyto_mem [cyto_mem] <=> iso_BAR_p_cyto_mem [cyto_mem]
   modifier: GRK_cyto [cyto] (raises the rate)
   rate = Vmax_grk_GRK * iso_BAR_cyto_mem * 1 / (Km_grk + iso_BAR_cyto_mem) * cyto_mem
   with I = 0 dimensionless ampere metre^-2, Km_grk = 15 item 10^-6 metre^-2
   GO:0004703
20. PKA_P_PDE: PDE4_cyto [cyto] <=> PDE4_P_cyto [cyto]
   modifier: PKA_cyto [cyto] (raises the rate)
   rate = Vmax_PKA_P_PDE * 0.00166113 * PDE4_cyto * 1 / (Km + 0.00166113 * PDE4_cyto) * cyto * 1 * 1 / KMOLE
   with Km = 0.5 0.001*dimensionless metre^-3 mole
   EC 2.7.11.11, GO:0004674
21. Raf_activates_MEK: MEK_cyto [cyto] <=> MEK_active_cyto [cyto]
   modifier: B_Raf_active_cyto [cyto] (raises the rate)
   rate = Vmax_Raf_activates_MEK * 0.00166113 * MEK_cyto * 1 / (Km + 0.00166113 * MEK_cyto) * cyto * 1 * 1 / KMOLE
   with Km = 0.15909 0.001*dimensionless metre^-3 mole
   EC 2.7.11.1, GO:0004674
22. PTP_PKA: MAPK_active_cyto [cyto] <=> MAPK_cyto [cyto]
   modifier: PTP_PKA_cyto [cyto] (raises the rate)
   rate = Vmax_PTP_PKA * 0.00166113 * MAPK_active_cyto * 1 / (Km + 0.00166113 * MAPK_active_cyto) * cyto * 1 * 1 / KMOLE
   with Km = 9 0.001*dimensionless metre^-3 mole
   EC 3.1.3.48, GO:0004725
23. B2: c_R2C2_cyto [cyto] + cAMP_cyto [cyto] <=> c2_R2C2_cyto [cyto]
   rate = (Kf * 0.00166113 * c_R2C2_cyto * 0.00166113 * cAMP_cyto + -Kr * 0.00166113 * c2_R2C2_cyto) * cyto * 1 * 1 / KMOLE
   with Kf = 0.0059 1000*dimensionless metre^3 mole^-1 second^-1, Kr = 0.00028 second^-1
   GO:0034199, GO:0030552
24. PTP: MAPK_active_cyto [cyto] <=> MAPK_cyto [cyto]
   modifier: PTP_cyto [cyto] (raises the rate)
   rate = Vmax_PTP * 0.00166113 * MAPK_active_cyto * 1 / (Km + 0.00166113 * MAPK_active_cyto) * cyto * 1 * 1 / KMOLE
   with Km = 0.46 0.001*dimensionless metre^-3 mole
   EC 3.1.3.48, GO:0004725
25. iso_binds_BAR_g: iso_extra [extra] + BAR_G_cyto_mem [cyto_mem] <=> iso_BAR_G_cyto_mem [cyto_mem]
   rate = (Kf * 0.00166113 * iso_extra * BAR_G_cyto_mem + -Kr * iso_BAR_G_cyto_mem) * cyto_mem
   with I = 0 dimensionless ampere metre^-2, Kf = 1 1000*dimensionless metre^3 mole^-1 second^-1, Kr = 0.062 second^-1
   GO:0031697
26. PPase_MAPK: MAPK_active_cyto [cyto] <=> MAPK_cyto [cyto]
   modifier: PP2A_cyto [cyto] (raises the rate)
   rate = Vmax_PPase_MAPK * 0.00166113 * MAPK_active_cyto * 1 / (Km + 0.00166113 * MAPK_active_cyto) * cyto * 1 * 1 / KMOLE
   with Km = 0.77 0.001*dimensionless metre^-3 mole
   EC 3.1.3.16, GO:0000188
27. pp2a_4: PDE4_P_cyto [cyto] <=> PDE4_cyto [cyto]
   modifier: PP_PDE_cyto [cyto] (raises the rate)
   rate = Vmax_pp2a_4_pp2a_4 * 0.00166113 * PDE4_P_cyto * 1 / (Km_pp2a_4 + 0.00166113 * PDE4_P_cyto) * cyto * 1 * 1 / KMOLE
   with Km_pp2a_4 = 8 0.001*dimensionless metre^-3 mole
   GO:0006470
28. pp_ptp: PTP_PKA_cyto [cyto] <=> PTP_cyto [cyto]
   modifier: PTP_PP_cyto [cyto] (raises the rate)
   rate = Vmax_pp_ptp * 0.00166113 * PTP_PKA_cyto * 1 / (Km + 0.00166113 * PTP_PKA_cyto) * cyto * 1 * 1 / KMOLE
   with Km = 6 0.001*dimensionless metre^-3 mole
29. GRK_bg: iso_BAR_cyto_mem [cyto_mem] <=> iso_BAR_p_cyto_mem [cyto_mem]
   modifier: GRK_bg_cyto [cyto] (raises the rate)
   rate = Vmax_GRK_bg_GRK_bg * iso_BAR_cyto_mem * 1 / (Km_GRK_bg + iso_BAR_cyto_mem) * cyto_mem
   with I = 0 dimensionless ampere metre^-2, Km_GRK_bg = 4 item 10^-6 metre^-2
   GO:0004703
30. G_binds_BAR: BAR_cyto_mem [cyto_mem] + G_protein_cyto [cyto] <=> BAR_G_cyto_mem [cyto_mem]
   rate = (Kf_G_binds_BAR * BAR_cyto_mem * 0.00166113 * G_protein_cyto + -Kr_G_binds_BAR * BAR_G_cyto_mem) * cyto_mem
   with I = 0 dimensionless ampere metre^-2, Kf_G_binds_BAR = 0.3 1000*dimensionless metre^3 mole^-1 second^-1, Kr_G_binds_BAR = 0.1 second^-1
   GO:0032795
31. PPase_mek: MEK_active_cyto [cyto] <=> MEK_cyto [cyto]
   modifier: PP2A_cyto [cyto] (raises the rate)
   rate = Vmax_PPase_mek * 0.00166113 * MEK_active_cyto * 1 / (Km + 0.00166113 * MEK_active_cyto) * cyto * 1 * 1 / KMOLE
   with Km = 15.7 0.001*dimensionless metre^-3 mole
   EC 3.1.3.16, GO:0000188
32. A1: c2_R2C2_cyto [cyto] + cAMP_cyto [cyto] <=> c3_R2C2_cyto [cyto]
   rate = (Kf * 0.00166113 * c2_R2C2_cyto * 0.00166113 * cAMP_cyto + -Kr * 0.00166113 * c3_R2C2_cyto) * cyto * 1 * 1 / KMOLE
   with Kf = 8.35 1000*dimensionless metre^3 mole^-1 second^-1, Kr = 0.0167 second^-1
   GO:0030552, GO:0034199

Rules and equations
- Vmax_pde4_p_pde4_p = 20 * 0.00166113 * PDE4_P_cyto
- Vmax_PPase_Raf = kcat_PPase_Raf * 0.00166113 * PP2A_cyto
- Vmax_PDE4_PDE4 = 8 * 0.00166113 * PDE4_cyto
- Vmax_MEK_activates_MAPK = 0.15 * 0.00166113 * MEK_active_cyto
- Vmax_PKA_activates_Raf = kcat_PKA_activates_Raf * 0.00166113 * PKA_cyto
- Vmax_AC_active_AC_active = 8.5 * AC_active_cyto_mem
- Vmax_highKM_PDE = 8 * 0.00166113 * PDE_high_km_cyto
- Vmax_PKA_P_PTP = kcat_PKA_P_PTP * 0.00166113 * PKA_cyto
- Vmax_AC_basal_AC_basal = 0.2 * AC_cyto_mem
- Vmax_grk_GRK = 0.104 * 0.00166113 * GRK_cyto
- Vmax_PKA_P_PDE = 10 * 0.00166113 * PKA_cyto
- Vmax_Raf_activates_MEK = 0.105 * 0.00166113 * B_Raf_active_cyto
- Vmax_PTP_PKA = kcat_PTP_PKA * 0.00166113 * PTP_PKA_cyto
- Vmax_PTP = kcat_PTP * 0.00166113 * PTP_cyto
- Vmax_PPase_MAPK = kcat_PPase_MAPK * 0.00166113 * PP2A_cyto
- Vmax_pp2a_4_pp2a_4 = 5 * 0.00166113 * PP_PDE_cyto
- Vmax_pp_ptp = kcat_pp_ptp_pp_ptp * 0.00166113 * PTP_PP_cyto
- Vmax_GRK_bg_GRK_bg = 1.34 * 0.00166113 * GRK_bg_cyto
- Vmax_PPase_mek = kcat_PPase_mek * 0.00166113 * PP2A_cyto

Parameters
KMOLE = 0.00166113 item^-1 10^-6 mole litre^-1 10^-6 metre^-3; kcat_PPase_Raf = 5 second^-1; kcat_PKA_activates_Raf = 10 second^-1; kcat_PKA_P_PTP = 0.2 second^-1; kcat_PTP_PKA = 0.1 second^-1; kcat_PTP = 1.06 second^-1; kcat_PPase_MAPK = 0.636 second^-1; kcat_pp_ptp_pp_ptp = 5 second^-1; kcat_PPase_mek = 5 second^-1

This is Neves2008 - Role of cell shape and size in controlling intracellular signalling (BioModels BIOMD0000000182).

Organism: Rattus norvegicus
Publication: PMID 18485874
Annotated as: KEGG rno04010, GO:0000165, GO:0007190, GO:0000902

Neves2008 - Role of cell shape and size in controlling intracellular signalling
The role of cell shape and size in the flow of spatial information from the cell surface receptor to downstream components within the cell has been studied on the β-adrenergic receptor to MAPK-signalling network.
This model is described in the article:
Cell shape and negative links in regulatory motifs together control spatial information flow in signaling networks.
Neves SR, Tsokas P, Sarkar A, Grace EA, Rangamani P, Taubenfeld SM, Alberini CM, Schaff JC, Blitzer RD, Moraru II, Iyengar R
Cell. 2008, 133(4):666-680
Abstract:
The role of cell size and shape in controlling local intracellular signaling reactions, and how this spatial information originates and is propagated, is not well understood. We have used partial differential equations to model the flow of spatial information from the beta-adrenergic receptor to MAPK1,2 through the cAMP/PKA/B-Raf/MAPK1,2 network in neurons using real geometries. The numerical simulations indicated that cell shape controls the dynamics of local biochemical activity of signal-modulated negative regulators, such as phosphodiesterases and protein phosphatases within regulatory loops to determine the size of microdomains of activated signaling components. The model prediction that negative regulators control the flow of spatial information to downstream components was verified experimentally in rat hippocampal slices. These results suggest a mechanism by which cellular geometry, the presence of regulatory loops with negative regulators, and key reaction rates all together control spatial information transfer and microdomain characteristics within cells.